# Phenylalanine Metabolism (SMP0000938, PW000921)

Organism: Escherichia coli
Category: Metabolite Pathway / Metabolic

## Summary
The pathways of the metabolism of phenylalaline begins with the conversion of chorismate to prephenate through a P-protein (chorismate mutase:pheA). Prephenate then interacts with a hydrogen ion through the same previous enzyme resulting in a release of carbon dioxide, water and a phenolpyruvic acid. Three enzymes those enconde by tyrB, aspC and ilvE are involved in catalyzing the third step of these pathways, all three can contribute to the synthesis of phenylalanine: only tyrB and aspC contribute to biosynthesis of tyrosine. Phenolpyruvic acid can also be obtained from a reversivle reaction with ammonia, a reduced acceptor and a D-amino acid dehydrogenase, resulting in a water, an acceptor and a D-phenylalanine, which can be then transported into the periplasmic space by aromatic amino acid exporter. L-phenylalanine also interacts in two reversible reactions, one involved with oxygen through a catalase peroxidase resulting in a carbon dioxide and 2-phenylacetamide. The other reaction involved an interaction with oxygen through a phenylalanine aminotransferase resulting in a oxoglutaric acid and phenylpyruvic acid. L-phenylalanine can be imported into the cytoplasm through an aromatic amino acid:H+ symporter AroP. The compound can also be imported into the periplasmic space through a transporter: L-amino acid efflux transporter.

## Steps
1. Chorismate => Prephenate; catalysed by chorismate mutase:pheA (pheA); EC 5.4.99.5
2. Prephenate + Hydrogen Ion => Water + Phenylpyruvic acid + Carbon dioxide; catalysed by chorismate mutase:pheA (pheA)
3. Ammonia + Phenylpyruvic acid + Cytochrome c-552 (nrfA) <=> Water + Cytochrome c-552 (nrfA) + D-phenylalanine; catalysed by D-amino acid dehydrogenase (dadA); EC 1.4.99.1
4. Transport: D-phenylalanine [Cytosol] => D-phenylalanine [Periplasmic Space]; transporter: Inner membrane protein yddG (yddG)
5. L-Glutamic acid + Phenylpyruvic acid => Oxoglutaric acid + L-Phenylalanine; catalysed by phenylalanine transaminase:aspC (aspC), phenylalanine transaminase:ilvE (ilvE); EC 2.6.1.42
6. Transport: Hydrogen Ion [Periplasmic Space] + L-Phenylalanine [Periplasmic Space] => L-Phenylalanine [Cytosol] + Hydrogen Ion [Cytosol]; transporter: Aromatic amino acid transport protein AroP (aroP)
7. Transport: L-Phenylalanine [Cytosol] => L-Phenylalanine [Periplasmic Space]; transporter: Uncharacterized protein YbjE (lysO)
8. Oxygen + L-Phenylalanine <=> 2-Phenylacetamide + Carbon dioxide; catalysed by Catalase Peroxidase (katG); EC 1.11.1.21
9. Oxygen + L-Phenylalanine <=> Oxoglutaric acid + Phenylpyruvic acid; catalysed by phenylalanine aminotransferase (tyrB); EC 2.6.1.57

## Linked pathways
Phenylalanine Biosynthesis (SMP0000827) via L-Phenylalanine; Chorismate Biosynthesis (SMP0000836) via Chorismate

## Proteins
Catalase-peroxidase (katG, P13029); Branched-chain-amino-acid aminotransferase (ilvE, P0AB80); Aspartate aminotransferase (aspC, P00509); P-protein (pheA, P0A9J8); D-amino acid dehydrogenase small subunit (dadA, P0A6J5); Aromatic-amino-acid aminotransferase (tyrB, P04693); Cytochrome c-552 (nrfA, P0ABK9); Inner membrane protein yddG (yddG, P46136); Uncharacterized protein YbjE (lysO, P75826); Aromatic amino acid transport protein AroP (aroP, P15993)

## Metabolites
2-Phenylacetamide; Ammonia; Carbon dioxide; Chorismate; D-phenylalanine; Hydrogen Ion; L-Glutamic acid; L-Phenylalanine; Oxoglutaric acid; Oxygen; Phenylpyruvic acid; Prephenate; Water

## References
PMID 15983, PMID 2254312, PMID 6396419, PMID 9205837, PMID 3897211, PMID 392469, PMID 3550695, PMID 3897210, PMID 3521591, PMID 6378205, PMID 2408019, PMID 9150230, PMID 8202364, PMID 3907634, PMID 3308851, PMID 9097039, PMID 9278503, PMID 16738553